Compound: Synaptolepis factor K1
KEGG compound C09192

## Properties
Formula: C36H54O8
Exact mass: 614.3819
Mol weight: 614.81

## Classification
Phytochemical compounds > Terpenoids > Diterpenoids (C20) > Daphnanes

## Cross-references
CAS: 66268-94-8
PubChem: 11384
ChEBI: 9377
KNApSAcK: C00003487
NIKKAJI: J2.410.618G
